# preQ1-II - Lactobacillaceae

Organism: Lactobacillaceae
Source: RegPrecise 3
Regulator type: RNA regulatory element
Genomes: Pediococcus pentosaceus ATCC 25745 (1 genes); Lactobacillus casei ATCC 334 (1 genes); Lactobacillus rhamnosus GG (1 genes)

Regulated gene orthologs, most conserved first:
- queT (Substrate-specific component QueT (COG4708) of predicted queuosine-regulated ECF transporter): 3 of 3 genomes (PEPE_1764, LSEI_2056, LGG_02057)

Biological process: Queuosine biosynthesis
Effector: Pre-queuosine
Regulator family: RF01054
